CAPZB (capping protein (actin filament) muscle Z-line, beta)
Signalling relations curated in SPIKE. Organism: Homo sapiens.

Interacts with: MRPL20 (IP) [PMID 16169070]; TRAF6 (Y2H) [PMID 17145710]; MAP3K3 (Y2H) [PMID 14743216, 17145710]; TWF2 (Y2H) [PMID 17145710, 17353931]; GRB2 (Y2H) [PMID 17145710]; BCCIP (IP) [PMID 16169070]; RIPK3 (Y2H) [PMID 14743216, 17145710]; PTN (IP) [PMID 16713569]; CSH1 (Y2H) [PMID 17145710]; MCC (Y2H) [PMID 17145710]; IKBKE (Y2H) [PMID 17145710]